wogonin metabolism

Organisms with evidence: Scutellaria baicalensis
Source: PlantCyc 17.0

Reactions in order:
1. UDP-α-D-glucuronate + wogonin => UDP + wogonin 7-O-β-D-glucuronate + H+ (EC 2.4.1.253; RXN-14060)
   enzyme: wogonin 7-O-glucuronosyltransferase [Scutellaria baicalensis], gene not recorded (protein baicalein 7-O-glucuronosyltransferase); evidence: PMID 10724177. Note: baicalein 7-O-glucuronosyltransferase catalyzes the transfer of glucuronic acid from UDP-D-glucuronate to the 7-OH of baicalein. The UBGAT gene of Scutellaria baicalensis was purified from cultured cells 95-fold to apparent homogeneity and found to be a homodimeric enzyme. The enzyme was specific to UDP-D-glucuronate as a sugar donor and flavones with substitution ortho- to the 7-OH group such its baicalein (6-OH), scutellarein (6-OH) and wogonin (8-OMe).
   follows step 2
2. wogonin 7-O-β-D-glucuronate + H2O => wogonin + D-glucopyranuronate (EC 3.2.1.167; RXN-14062)
   enzyme: wogonin-β-D-glucuronidase [Scutellaria baicalensis], encoded by G-12251; evidence: PMID 10858442. Note: Baicalin-β-D-glucuronidase has been purified from Scutellaria baicalensis 650-fold to homogeneity and found to be a homotetramer. The enzyme was most active with flavone 7-O-β-D-glucuronides, and had K m values of 9 μM, 10 μM, 30 μM and 40 μM for luteolin 3'-O-β-D-glucuronide, baicalin, wogonin 7-O-β-D-glucoronide and oroxylin A 7-O-β-D-glucuronide, respectively. However, the enzyme had more than 20-fold higher activity for baicalein 7-O-β-D-glucuronides than for luteolin 3'-O-β-D-glucuronide. The SGUS gene encoding the enzyme has been cloned from Scutellaria baicalensis and expressed in an E. coli host.
3. wogonin + UDP-α-D-glucose => wogonin 7-O-β-D-glucoside + UDP + H+ (EC 2.4.1; RXN-14239)
   enzyme: wogonin 7-O-glucosyltransferase [Scutellaria baicalensis], encoded by ufgt; evidence: PMID 10872235. Note: The cDNA encoding baicalein 7-O-glucosyltransferase (UBGT) was identified from the cDNA library of wounded hairy roots from Scutellaria baicalensis using the sequence of a flavonoid 3-O-glucosyltransferase from grape as a probe. The cDNA was cloned, expressed in Escherichia coli and partially purified. The partially purified enzyme was used to determine catalytic properties. The UBGT utilized only UDP-α-D-glucose as sugar donor but accepted baicalein, wogonin, apigenin, scutellarein and kaempferol as substrates and catalyzed their glucosylation to the corresponding 7-O-glucosides. The expression of the UBGT gene was rapidly induced under stress such as wounding and salicylate treatment.

Genes (2): G-12251, ufgt

Identifier: PWY-7213
Pathway class: Flavone Biosynthesis
Expected taxonomic range: Viridiplantae
References: PMID 20708926, 23371323, 23246481, 23063682, 22928823, 10724177, 8593473, 10858442, 10872235

Summary:
Scutellaria baicalensis (Baikal skullcap), a species of the Lamiacea family, belongs to the 50 most important medicinal herbs used in traditional Chinese medicine. Especially the roots of this plant are rich on flavones which are characteristic tracer compounds in Scutellaria plants. The flavone aglycones and glucuronide baicalin, baicalein (see baicalein metabolism), wogonin 7-O-β-D-glucuronate and wogonin are the most extensively studied flavones from Scutellaria and have shown interesting pharmacological properties [PMID 20708926]. Wogonin has been shown its antitumor properties by inducing apoptosis in malignant cells [PMID 23371323], inhibits the hydrogen peroxide induced vascular permeability which may have therapeutic potential for treating breast cancer [PMID 23246481], showed neuro-protective properties in human neural stem cells [PMID 23063682] and has been successfully tested as agent against ocular diseases [PMID 22928823]. The metabolism of wogonin comprises 7-O-glucurosylation [PMID 10724177], deglucuronidation, [PMID 8593473], [PMID 10858442] and 7-O-glucosylation [PMID 10872235] reactions. In contrary to baicalein the 8-methylated flavone wogonin is not an accepted substrate for cell wall peroxidases and therefore not involved in the detoxification of hydrogen peroxide (see baicalein degradation (hydrogen peroxide detoxification)).
